Relations of Homo sapiens docosahexaenoic acid in Recon X, through Pathway Commons
The pairs below are inferred automatically from reactions and complexes. Any citations are for those, not for the pair itself.

docosahexaenoic acid is produced from (4Z,7Z,10Z,13Z,16Z,19Z)-docosahexaenoyl-CoA [PMID 15292367]; adenosine 5'-monophosphate [PMID 15292367].
docosahexaenoic acid is used to produce (4Z,7Z,10Z,13Z,16Z,19Z)-docosahexaenoyl-CoA [PMID 15292367]; adenosine 5'-monophosphate [PMID 15292367].
docosahexaenoic acid reacts with coenzyme A(4-) [PMID 15292367].